MNXR205431: reaction in the MetaNetX namespace

Reaction: (S)-carnitine (MNXM1105736) + (13Z,16Z,19Z)-docosa-13,16,19-trienoyl-CoA (MNXM1554471) = (13Z,16Z,19Z)-Docosa-13,16,19-trienoylcarnitine (MNXM1505082) + 4 H(+) (MNXM1) + CoA (MNXM727276)
Mass and charge balanced.
Compounds:
- (S)-carnitine (MNXM1105736; chebi:11060), C7H15NO3, charge 0, SMILES C[N+](C)(C)C[C@@H](O)CC(=O)[O-]
- (13Z,16Z,19Z)-docosa-13,16,19-trienoyl-CoA (MNXM1554471; hmdb:HMDB0301378), C43H72N7O17P3S, charge 0, SMILES CCC=CCC=CCC=CCCCCCCCCCCCC(=O)SCCNC(=O)CCNC(=O)C(O)C(C)(C)COP(=O)(O)OP(=O)(O)OCC1OC(N2C=NC3=C(N)N=CN=C32)C(O)C1OP(=O)(O)O
- (13Z,16Z,19Z)-Docosa-13,16,19-trienoylcarnitine (MNXM1505082; hmdb:HMDB0241605), C29H51NO4, charge 0, SMILES CCC=CCC=CCC=CCCCCCCCCCCCC(=O)OC(CC(=O)[O-])C[N+](C)(C)C
- H(+) (MNXM1; mnx:PROTON), H, charge 1, SMILES [H+]
- CoA (MNXM727276; chebi:57287), C21H32N7O16P3S, charge -4, SMILES CC(C)(COP(=O)([O-])OP(=O)([O-])OC[C@H]1O[C@@H](N2C=NC3=C2N=CN=C3N)[C@H](O)[C@@H]1OP(=O)([O-])[O-])[C@@H](O)C(=O)NCCC(=O)NCCS

The same reaction in each source database:
- VMH HMR_2736: L-Carnitine + 13Z,16Z,19Z-Docosatrienoyl Coenzyme A => Coenzyme A + 13Z,16Z,19Z-Docosatrienoylcarnitine
- VMH HMR_2738: L-Carnitine + 13Z,16Z,19Z-Docosatrienoyl Coenzyme A => Coenzyme A + 13Z,16Z,19Z-Docosatrienoylcarnitine
- VMH HMR_2874: L-Carnitine + 13Z,16Z,19Z-Docosatrienoyl Coenzyme A => Coenzyme A + 13Z,16Z,19Z-Docosatrienoylcarnitine
